# NadQ regulon

Organism: Azospirillum sp. B510
Source: RegPrecise 3
Regulator type: Transcription factor
Regulation mode: repressor
Size: 3 genes in 1 operons
Method: comparative genomics reconstruction; positions are relative to the first gene's start codon

Regulated operons:
- nadA-nadB-nadC. Site: ATATACTCTTATAGAGCACAT at -21 (score 5.1). Genes: nadA (AZL_d02880): Quinolinate synthetase (EC 4.1.99.-); nadB (AZL_d02890): L-aspartate oxidase (EC 1.4.3.16); nadC (AZL_d02900): Quinolinate phosphoribosyltransferase [decarboxylating] (EC 2.4.2.19).

Biological process: NAD biosynthesis
Regulator family: NadQ
Regulator locus tag: AZL_e03780
Regulog: NadQ - Rhodospirillales
